Relations of Homo sapiens MTRNR2L4 in Comparative Toxicogenomics Database, through Pathway Commons

MTRNR2L4 is affected by decabromodiphenyl ether [PMID 24834073].